MNXR183427: testosterone monooxygenase (17beta-estradiol-forming)

Reaction: testosterone + 3 Reduced flavoprotein + 3 O2 = formate + 3 Oxidized flavoprotein + 17beta-estradiol + 4 H2O
Not balanced or not checked.
Compounds:
- testosterone (MNXM1363892; chebi:17347), C19H28O2, charge 0, SMILES C[C@]12CC[C@H]3[C@@H](CCC4=CC(=O)CC[C@@]43C)[C@@H]1CC[C@@H]2O
- Reduced flavoprotein (MNXM728241; seedM:cpd12238)
- O2 (MNXM735438; chebi:15379), O2, charge 0, SMILES O=O
- formate (MNXM39; chebi:15740), CHO2, charge -1, SMILES [H]C(=O)[O-]
- Oxidized flavoprotein (MNXM729105; seedM:cpd12264)
- 17beta-estradiol (MNXM733896; chebi:16469), C18H24O2, charge 0, SMILES C[C@]12CC[C@@H]3C4=CC=C(O)C=C4CC[C@H]3[C@@H]1CC[C@@H]2O
- H2O (WATER; mnx:WATER), H2O, charge 0, SMILES [H]O[H]

The same reaction in each source database:
- ModelSEED rxn40291 (testosterone monooxygenase (17beta-estradiol-forming)): 3 O2 + Testosterone + 3 Reduced flavoprotein = 4 H2O + Formate + Estradiol + 3 Oxidized flavoprotein
